Caption: (a) represents the list of events and differentiation pathways that progenitor cells undergo before transitioning into osteoblasts and, eventually, osteocytes. Of relevance to this investigation are events displayed in the centre, in which bone forms through intramembranous ossification. In endochondral ossification, the alternative pathway, hypertrophic chondrocytes have been indicated to differentiate into osteoblast-like cells. The figure was adapted from. In (b), the possible ways (hypotheses #1–4) of matrix deposition by osteoblasts, as presented in, are shown. The left column represent the situation before osteoblasts are trapped within the matrix. The arrows represent the direction of matrix deposition by osteoblasts. Black shaded cells represent the cells that will be entrapped within the matrix and the solid line represents the bone surface. The grey shaded cells in the right column indicate former osteoblasts that turn into osteocytes. (c) Agents are computer programs that are capable of detecting local information and initiate decision making based on a set of rule-set attributed to them at discrete time steps. In that sense, they act very much like a biological cell. In this frame, a parallel between an agent and a cell is shown. Based on the incoming cue (signalling molecule, architectural constraint, mechanical conditioning, etc.) both the agent and the cell end up changing their ‘state’ (to chemotaxis or differentiation, etc.), producing an output signal (autocrine or paracrine), and updating their memory (i.e. the new differentiated state, etc.). (b) was reproduced with kind permission from © (2005) John Wiley and Sons and (c) was reproduced with kind permission from Ref. 17 © (2013) Oxford University Press.
Paper: Synergistic activity of polarised osteoblasts inside condensations cause their differentiation. Himanshu Kaul, et al. Sci Rep. 2015;5:11838. PMC4491713, F1
Pathway figure: Synergistic activity of polarised osteoblasts inside condensations cause their differentiation
